Organism: Homo sapiens

Steps, following the curated links (steps without a link are placed after those that make their inputs):

Reaction 1: HMOX1 dimer, HMOX2 cleave heme
Reaction: ferroheme + 3 NADPH + 3 O2 -> BV + Fe2+ + 3 H2O + CO + 3 NADP+
Location: cytosol
Catalysed by: HMOX1 dimer, HMOX2 [endoplasmic reticulum membrane], heme oxygenase (decyclizing) activity (EC 1.14.14.18)
Heme oxygenases (HMOXs) cleaves the heme ring at the alpha-methene bridge to form bilverdin. This reaction forms the only endogenous source of carbon monoxide. HMOX1 is inducible and is thought to have an antioxidant role as it is activated in virtually all cell types and by many types of "oxidative stress" (Poss & Tonegawa 1997). HMOX1 forms dimers/oligomers in the endoplasmatic reticulum. This oligomerization is crucial for the stabilization and function of HMOX1 in the ER (Hwang et al. 2009). HMOX2 is non-inducible.
Where:
  ferroheme = ferroheme b(2-)
  BV = biliverdin(2-)
  CO = carbon monoxide
  HMOX1 dimer, HMOX2 = any of HMOX1 dimer, HMOX2
  HMOX1 dimer = complex of 2 HMOX1
PMID: 9380736, 19556236
Follows, from another pathway: heme b(in) = heme b(out); HMOX1 gene produces HMOX1 dimer
Next: step 10, step 9, step 2

Reaction 2: BLVRA:Zn2+, BLVRB reduce BV to BIL
Reaction: NADPH + BV -> BIL + NADP+
Location: cytosol
Catalysed by: BLVRA:Zn2+,BLVRB, biliverdin reductase [NAD(P)H] activity (EC 1.3.1.24)
Bilirubin (BIL) is the breakdown product of heme, causing death if allowed to accumulate in the blood. It is highly lipophilic and requires conjugation to become more water soluble to aid excretion. BIL is formed from the reduction of biliverdin (BV) by bilverdin reductases BLVRA and BLVRB (Cunningham et al. 2000, Fu et al. 2012, O'Brien et al. 2015).
Where:
  BIL = bilirubin(2-)
  BLVRA:Zn2+,BLVRB = any of BLVRB, BLVRA:Zn2+
  BLVRA:Zn2+ = complex of BLVRA, Zn2+
PMID: 25726384, 22823425, 10620517
Next: step 7, step 3, step 8, step 6

Reaction 3: ABCC1 transports BIL from cytosol to extracellular region (blood)
Reaction: BIL [cytosol] -> BIL [extracellular region]
Catalysed by: ABCC1 [plasma membrane], ABC-type transporter activity
Bilirubin (BIL), formed in erythroid cells, exits the cell to be transported to the liver for conjugation and ultimately, excretion. BIL possibly leaves the cell by simple diffusion as it is highly lipophilic (Kamisako et al. 2000). However, the multidrug resistance-associated protein 1 (ABCC1 aka MRP1) is known to mediate the ATP-dependent export of organic anions and drugs from cells. Unconjugated bilirubin (BIL) may also be exported from cells by ABCC1 (Rigato et al. 2004).
PMID: 11023036, 15245331
Next: step 4

Reaction 4: BIL binds ALB
Reaction: ALB + BIL -> BIL:ALB
Location: extracellular region
Catalysed by: ALB, molecular carrier activity
The serum protein albumin (ALB) binds unconjugated bilirubin (BIL), preventing BIL toxicity (Griffiths et al. 1975, Weisiger et al. 2001). ALB-bound BIL is a water-soluble complex and is transported to the liver where it is selectively absorbed by hepatocytes.
Where:
  BIL:ALB = complex of ALB, BIL
PMID: 1157293, 11397817
Next: step 5
Leads on, in another pathway, to: BIL:ALB dissociates

Reaction 5: BIL:ALB scavenges O2.-
Reaction: 2 O2.- + BIL:ALB -> ALB + BV
Location: extracellular region
Like unbound bilirubin (BIL) the bilirubin-albumin complex (BlL:ALB) scavenges superoxide. Small amounts of plasma bilirubin are sufficient to prevent oxidation of albumin-bound fatty acids as well as of the protein itself. This indicates a role for BIL:ALB as a physiological antioxidant in plasma and the extravascular space. There is however no evidence for a fully circular mechanism where all bilirubin is oxidized back to biliverdin to be available again as antioxidant (Stocker et al, 1987; Maghzal et al, 2009).
Where:
  O2.- = superoxide
PMID: 3475708, 19690164

Reaction 6: BIL translocates to the nucleus
Reaction: BIL [cytosol] -> BIL [nucleoplasm]
An unknown transport protein is responsible for the translocation of bilirubin (BIL) to the nucleus where it has been shown to be present (Park et al, 2016).
PMID: 27232847

Reaction 7: BIL scavenges O2.-
Reaction: O2.- + BIL -> oxidized BIL
Location: cytosol
Bilirubin (BIL) is a physiologic antioxidant. It has a unique redox activity towards superoxide radicals (O2•−) which it readily scavenges. Bilirubin’s redox activity is particularly important in the brain, where it prevents excitotoxicity and neuronal death by scavenging O2•− during NMDA neurotransmission (Vasavda et al, 2019).
PMID: 31353321

Reaction 8: BIL scavenges NO
Reaction: NO + BIL -> N-nitroso bilirubin
Location: cytosol
Bilirubin (BIL) can serve as an endogenous scavenger of both nitric oxide (NO) and reactive nitrogen species, thus widening the protective role of bilirubin to other reactive species originating within the cellular environment. This ability is quite important in explaining some of the pathophysiological mechanisms involved in the cytoprotective function of the bile pigment against NO-related pathologies such as atherosclerosis, liver disease and neurodegenerative disorders (Mancuso et al, 2006; Kaur et al, 2003; Mancuso et al, 2003).
Where:
  NO = nitric oxide
PMID: 12753916, 17132269, 14637193

Reaction 9: CO diffuses out of the cell
Reaction: CO [cytosol] -> CO [extracellular region]
As a light, unpolar molecule carbon monoxide is able to penetrate lipid membranes and to escape the cell (Sher et al, 2012).
PMID: 22427940
Next: step 14, step 15

Reaction 10: CO diffuses into the mitochondrial inner membrane
Reaction: CO [cytosol] -> CO [mitochondrial inner membrane]
As a light, unpolar molecule carbon monoxide (CO) is able to penetrate lipid membranes and so get access to proteins in the inner mitochondrial membrane (Alonso et al, 2003).
PMID: 12969439
Next: step 11

Reaction 11: CO binds to Cytochrome c oxidase
Reaction: CO + Complex IV -> Cytochrome c oxidase:CO
Location: mitochondrial inner membrane
Carbon monoxide (CO) toxicity is the result of a combination of tissue hypoxia and direct CO-mediated damage at a cellular level, since not all the signs and symptoms presented can be explained only by the formation of carboxyhaemoglobin. CO binds to cytochrome c oxidase, the terminal enzyme in the electron transfer chain, reducing its activity. Regulation of reactive oxygen species (ROS) generation is possibly one of the key components in CO signaling and its interaction with mitochondria but also other heme proteins that generate ROS, such as NADPH oxidase (Alonso et al, 2003; Zuckerbraun et al, 2007; Ishigami et al, 2017; Motterlini and Foresti, 2017).
Where:
  Complex IV = complex of COX5A, COX5B:Zn2+, COX7A1,2,2L, COX catalytic core, COX8A,C, COX6A:PE, COX6C(1-75), COX4I1,2, NDUFA4:CL, COX7B, COX7C, COX6B1,2
  COX5B:Zn2+ = complex of COX5B, Zn2+
  COX7A1,2,2L = any of COX7A1, COX7A2, COX7A2L
  COX catalytic core = complex of MT-CO3:PE:CL, MT-CO1:heme a:heme a3:Cu2+:Mg2+:PE:CL, MT-CO2:heme a:CuA:Mg2+
  MT-CO3:PE:CL = complex of CL, PE, MT-CO3 (COX3)
  CL = cardiolipin
  PE = phosphatidylethanolamine zwitterion
  MT-CO1:heme a:heme a3:Cu2+:Mg2+:PE:CL = complex of COX1, Cu2+, heme a3, CL, heme A, PE, Mg2+
  heme a3 = ferriheme a3(1-)
  heme A = ferroheme a(2-)
  MT-CO2:heme a:CuA:Mg2+ = complex of heme A, nascent MT-CO2 (COX2), CuA, Mg2+
  CuA = complex of Cu2+, Cu1+
  Cu1+ = copper(1+)
  COX8A,C = any of COX8A, COX8C
  COX6A:PE = complex of COX6A1,2, PE
  COX6A1,2 = any of COX6A1, COX6A2
  COX4I1,2 = any of COX4I1, COX4I2
  NDUFA4:CL = complex of CL, NDUFA4 (COXFA4)
  COX6B1,2 = any of COX6B1, COX6B2
  Cytochrome c oxidase:CO = complex of CO, Complex IV
PMID: 28077358, 12969439, 17264172, 28698372

Reaction 12: Electron transfer from reduced cytochrome c to molecular oxygen
Reaction: O2 [mitochondrial matrix] + 4 Cytochrome c-Fe2+ (CYCS) [mitochondrial inner membrane] + 12 H+ [mitochondrial matrix] -> 2 H2O [mitochondrial matrix] + 8 H+ [mitochondrial intermembrane space] + 4 Cytochrome c-Fe3+ (CYCS) [mitochondrial inner membrane]
Catalysed by: Complex IV [mitochondrial inner membrane], cytochrome-c oxidase activity (active unit: COX catalytic core) (EC 7.1.1.9)
Positive regulators: HIGD1C [mitochondrial inner membrane]
Inhibited by: Cytochrome c oxidase:CO [mitochondrial inner membrane]
Complex IV (COX, cytochrome c oxidase) contains the hemeprotein cytochrome a and a3. It also contains copper atoms which undergo a transition from Cu+ to Cu2+ during the transfer of electrons through the complex to molecular oxygen. A bimetallic center containing a copper atom and a heme-linked iron protein binds oxygen after 4 electrons have been picked up. Water, the final product of oxygen reduction, is then released. Oxygen is the final electron acceptor in the respiratory chain. The overall reaction can be summed as
4Cyt c (red.) + 12H+ (in) + O2 = 4Cyt c (ox.) + 2H2O + 8H+ (out)
Four protons are taken up from the matrix side of the membrane to form the water (scalar protons). Wikstrom (1977) suggests 4 protons are additionally transferred out from the matrix to the intermembrane space.
Carbon monoxide (CO) readily inhibits oxygen consumption by mitochondrial cytochrome oxidase. This inhibition is responsible for much of its toxicity when it is applied externally to the body. However, CO has been implicated in normal cellular signaling, especially in anti-inflammatory effects. The addition of antioxidants or inhibition of complex III of the electron transport chain by antimycin A attenuates the inhibitory effects of CO on lipopolysaccharide (LPS)-induced NLRP3 formation and TNF-alpha secretion, and blocked CO-induced p38 MAPK phosphorylation. These effects may be mediated via inhibition of cytochrome c oxidase and its generation of mitochondrial reactive oxygen species (Alonso et al, 2003; Zuckerbraun et al, 2007; Cooper and Brown, 2008; Jung et al, 2014; Ishigami et al, 2017). In carotid body glomus cells the tissue-specific HIGD1C positively regulates COX electron transfer (Timón-Gómez et al., 2022).
Where:
  Cytochrome c-Fe2+ (CYCS): with heme-bis-L-cysteine at 15, heme-bis-L-cysteine at 18
  Cytochrome c-Fe3+ (CYCS): with heme-bis-L-cysteine at 15, heme-bis-L-cysteine at 18
PMID: 36255054, 11340051, 16760263, 17298220, 15223, 7979252, 21958598
Follows, from another pathway: HCCS inserts heme into cytochrome c; Electron transfer from ubiquinol to cytochrome c of complex III
Leads on, in another pathway, to: FA anion picks up a proton; Electron transfer from ubiquinol to cytochrome c of complex III; UCP1 imports a proton; Enzyme-bound ATP is released; AAC1 imports a proton

Reaction 13: H2O2 oxidises ferrohemoglobin to MetHb
Reaction: 4 H2O2 + ferrohemoglobin -> 4 hydroxide + MetHb + 4 hydroxyl
Location: extracellular region
Inhibited by: COHb
Extracellular ferrous (Fe2+) hemoglobin (FeHM) is readily oxidized into methemoglobin (MetHb) in the presence of reactive oxygen species (ROS) like hydrogen peroxide (H2O2) (Gouveia et al, 2017; Sadrzadeh et al, 1984).
Carbon monoxide (CO) tightly binds to free ferrohemoglobin, preventing its oxidation to methemoglobin by reactive oxygen species. The reaction is fast and quickly removes CO from the local environment if free hemoglobin is present (Cera et al, 1987; Sher et al, 2012).
Where:
  ferrohemoglobin = complex of 2 Hemoglobin alpha:ferroheme b, 2 Hemoglobin beta:ferroheme b
  Hemoglobin alpha:ferroheme b = complex of heme, HBA1
  heme = ferroheme b(2-)
  Hemoglobin beta:ferroheme b = complex of heme, HBB
  MetHb = complex of 2 Hemoglobin beta:ferriheme b, 2 Hemoglobin alpha:ferriheme b
  Hemoglobin beta:ferriheme b = complex of FeHM, HBB
  FeHM = ferriheme b
  Hemoglobin alpha:ferriheme b = complex of FeHM, HBA1
  COHb = complex of CO, ferrohemoglobin
PMID: 6094553, 19968714
Next: step 14
Leads on, in another pathway, to: MetHb releases ferriheme

Reaction 14: H2O2 reduces MetHb
Reaction: 4 H2O2 + MetHb -> ferrohemoglobin + 4 H2O + 2 O2
Location: extracellular region
Hydrogen peroxide (H2O2) can reduce methemoglobin (metHb) but this is a slow reaction. However, the fast and practically irreversible reaction of ferrous heme-iron in ferrohemoglobin with carbon monoxide (CO) results in a shift of the equilibrium towards the carboxy forms of hemoglobin. The main impact of CO is not reduction of ferric heme-iron per se, but rather its arrest in the ferrous carboxy complex, a practically irreversible process. Equilibrium is then shifted via Le Chatelier's principle. Therefore, the net result of the reaction appears to be replacement of injurious plasma components, metHb and H2O2, by physiological, harmless, metabolites (Sher et al, 2012).
PMID: 22427940
Next: step 15

Reaction 15: CO binds to free ferrohemoglobin
Reaction: CO + ferrohemoglobin -> COHb
Location: extracellular region
Carbon monoxide (CO) tightly binds to free ferrohemoglobin, preventing its oxidation to methemoglobin by reactive oxygen species. The reaction is fast and quickly removes CO from the local environment if free hemoglobin is present (Cera et al, 1987; Sher et al, 2012).
PMID: 22427940, 3427020

Reaction 16: TXNIP binds NLRP3
Reaction: NLRP3 + TXNIP -> TXNIP:NLRP3
Location: cytosol
Inhibited by: HMOX1
Thioredoxin-interacting protein (TXNIP) binds NLRP3. Reactive oxygen species (ROS) such as H2O2 increase this interaction, while the ROS inhibitor APDC blocks it (Zhou et al. 2010). This interaction is proposed to activate the NLRP3 inflammasome.
Heme oxygenase (HMOX1), besides its enzymatic activity of the dimeric membrane protein isoform, also occurs as soluble cytosolic protein. It is probably this form that binds to the NACHT domain of NLRP3, suppressing production of epithelial cell-derived cytokines induced by activation of the NLRP3 inflammasome, and protecting airway epithelium in asthma (Lv et al, 2018).
Where:
  TXNIP:NLRP3 = complex of NLRP3, TXNIP
PMID: 20023662
Follows, from another pathway: TXNIP binds reduced thioredoxin; Expression of NLRP3 gene
Leads on, in another pathway, to: NLRP3 activation by small molecules; NLRP3 activation by elicitor proteins

Reaction 17: Fatty acid ligands activate PPARA
Reaction: PPARA:RXRA:Corepressors + Coactivators of PPARalpha + FABP1:ligands of PPARA -> PPARA:RXRA Coactivator complex + FABP1 + Corepressors of PPARalpha
Location: nucleoplasm
Catalysed by: PPARA:RXRA:Corepressors, nuclear receptor activity (active unit: PPARA)
PPAR-alpha is activated by binding polyunsaturated fatty acids especially those having 18-22 carbon groups and 2-6 double bonds such as linoleiate, linolenate, arachidonate, and eicosapentaenoate. These ligands bind the C-terminal region of PPAR-alpha. The fibrate drugs are also agonists of PPAR-alpha.
Binding of a ligand causes a conformational change in PPAR-alpha so that it recruits coactivators. By analogy with the closely related receptor PPAR-gamma, PPAR-alpha probably binds TBL1 and TBLR1, which are responsible for recruiting the 19S proteasome to degrade corepressors during the exchange of corepressors for coactivators. The coactivators belong to the CBP-SRC-HAT complex (CBP/p300, SRC1, SRC2, SRC3, CARM1, SWI/SNF, BAF60C, PRIC320, and PRIC285), the ASC complex (PRIP/ASC2, PIMT), and the TRAP-DRIP-ARC-MEDIATOR complex (TRAP130, PBP/TRAP220). The coactivators contain LXXLL motifs (Nuclear Receptor Boxes) that interact with the AF-2 region in nuclear receptors such as PPAR-alpha. Additionally bilirubin binds to PPAR-alpha and acts as coactivator.
Where:
  PPARA:RXRA:Corepressors = complex of Corepressors of PPARalpha, TBL1X, TBL1XR1, PPARA:RXRA heterodimer
  Corepressors of PPARalpha = any of SIN3A, SIN3B-1, HDAC3, NCOR1, NCOR2
  PPARA:RXRA heterodimer = complex of RXRA, PPARA, Peroxisome Proliferator Receptor Element (PPRE)
  Coactivators of PPARalpha = any of CREBBP, CARM1, MED1, NCOA1, NCOA2, NCOA6, HELZ2, SMARCD3, TGS1, CHD9, BIL
  FABP1:ligands of PPARA = complex of FABP1, Ligands of PPARA
  Ligands of PPARA = any of ALA, AA, EPA, LINA, Palm
  ALA = alpha-linolenic acid
  AA = arachidonate
  EPA = all-cis-5,8,11,14,17-icosapentaenoate
  LINA = linoleic acid
  Palm = hexadecanoate
  PPARA:RXRA Coactivator complex = complex of Activated PPARA:RXRA, TBL1X, TBL1XR1, Coactivators of PPARalpha
  Activated PPARA:RXRA = complex of PPARA:fatty acid (Activated PPARA), RXRA, Peroxisome Proliferator Receptor Element (PPRE)
  PPARA:fatty acid (Activated PPARA) = complex of Ligands of PPARA, PPARA
PMID: 11226238, 10529898, 9171241, 16476485, 14980219, 16503871, 17306620, 18288277, 27071062, 17007889, 11330046, 19289416
Follows, from another pathway: FABP1 transports fatty acids into the nucleus; PPARA:RXRA binds Corepressors of PPARA
Leads on, in another pathway, to: Expression of CPT2; Expression of SULT2A1; Expression of ANGPTL4; Expression of ALAS1; Expression of TRIB3; Expression of FABP1; Expression of HMGCS2; Expression of CTGF; Expression of TIAM2; Expression of GRHL1; Expression of ACADM; NPAS2 gene produces NPAS2; Expression of PEX11A; Expression of G0S2; Expression of TNFRSF21; Expression of PPARA; Expression of CD36 (platelet glycoprotein IV, FAT); Expression of APOA5; Expression of PLIN2; Expression of ACOX1; Expression of Farnesyldiphosphate Farnesyltransferase (FDFT1, Squalene Synthase); Expression of TXNRD1; Expression of RGL1; Expression of APOA1; Expression of ACSL1; Expression of ANKRD1; Expression of CYP7A1; Expression of CYP4A11; Expression of CYP1A1; Expression of GLIPR1; Expression of ABCA1; Expression of APOA2; Expression of FATP1 (SLC27A1); PPARA:RXRA binds Corepressors of PPARA; Expression of UGT1A9; Expression of Carnitine O-palmitoyltransferase 1 CPT1A; Expression of Hydroxymethylglutaryl coenzyme A synthase (HMGCS1); Expression of 3-Hydroxy-3-methylglutaryl-coenzyme A Reductase (HMGCR); Expression of FADS1; Expression of AGT; Expression of ME1; Expression of ABCB4; Expression of FHL2

Reaction 18: PTK6 phosphorylates STAT3
Reaction: ATP + p-Y342-BRK:p-Y250-STAP2:STAT3 -> ADP + p-Y705-STAT3(1-770) + p-Y342-BRK:p-Y250-STAP2
Location: cytosol
Catalysed by: p-Y342-BRK:p-Y250-STAP2:STAT3, protein tyrosine kinase activity (active unit: p-Y342-PTK6) (EC 2.7.10.2)
Inhibited by: HMOX1
In humans, activated PTK6 (BRK) phosphorylates STAT3 on tyrosine residue Y705. PTK6-mediated phosphorylation of STAT3 is promoted by STAP2 and inhibited by SOCS3 (Liu et al. 2006, Ikeda et al. 2010).
In mouse, Ptk6-mediated phosphorylation of Stat3 is promoted by Stap2 and inhibited by Socs3. Heme oxygenase-1 (Hmox1) binds to tyrosine-705 and three domains on Stat3 (DNA-binding, linker, and transactivation domains), directly regulating Stat3 activation. Additionally it co-inhibits Socs3, a negative feedback factor of Stat3 activation, as well as RORγt, thereby decreasing Th2 and Th17 immune responses, and alleviating airway inflammation (Lin et al, 2020; Lin et al, 2017).
Where:
  p-Y342-BRK:p-Y250-STAP2:STAT3 = complex of STAT3, p-Y342-BRK:p-Y250-STAP2
  p-Y342-BRK:p-Y250-STAP2 = complex of p-Y250-STAP2, p-Y342-PTK6
  p-Y250-STAP2: with O4'-phospho-L-tyrosine at 250
  p-Y342-PTK6: with O4'-phospho-L-tyrosine at 342
  p-Y705-STAT3(1-770): with O4'-phospho-L-tyrosine at 705
PMID: 16568091, 20929863
Follows, from another pathway: STAP2 recruits STAT3 to PTK6

Genes (sub-pathways included) (59): ABCC1, ALB, BACH1, BLVRA, BLVRB, CARM1, CHD9, COX1, COX2, COX3, COX4I1, COX4I2, COX5A, COX5B, COX6A1, COX6A2, COX6B1, COX6B2, COX6C, COX7A1, COX7A2, COX7A2L, COX7B, COX7C, COX8A, COX8C, COXFA4, CREBBP, CYCS, FABP1, HBA1, HBB, HDAC3, HELZ2, HIGD1C, HM13, HMOX1, HMOX2, MAFK, MED1, NCOA1, NCOA2, NCOA6, NCOR1, NCOR2, NFE2L2, NLRP3, PPARA, PTK6, RXRA, SIN3A, SIN3B, SMARCD3, STAP2, STAT3, TBL1X, TBL1XR1, TGS1, TXNIP

These steps make up the pathway: Cytoprotection by HMOX1
Reactome R-HSA-9707564; GO: cellular response to oxidative stress (GO:0034599)

Parent pathway: Cellular response to chemical stress
Sub-pathways:
- Regulation of HMOX1 expression and activity

Expression of heme oxygenase 1 (HMOX1) is regulated by various indicators of cell stress, while HMOX2 is expressed constitutively. Both catalyze the breakdown of heme into biliverdin (BV), carbon monoxide (CO), and ferrous iron. Biliverdin is immediately reduced to bilirubin (BIL). Both bilirubin and carbon monoxide can localize to different compartments and outside the cell. Cytoprotection by HMOX1 is exerted directly by HMOX1 and by the antioxidant metabolites produced through the degradation of heme. Additionally, due to the reactive nature of labile heme, its degradation is intrinsically protective.
HMOX1 confers cytoprotection against cell death in various models of lung and vascular injury by inhibiting apoptosis, inflammation, and immune cell proliferation. It binds to the NACHT domain of NLRP3 inflammasome, blocking its activation. In mouse it directly binds STAT3 to control the generation of pathogenic Th17 cells during neutrophilic airway inflammation. It also blocks phosphorylation of STAT3 by PTK6 and co-inhibits Socs3, a negative feedback factor of Stat3 activation, as well as RORγt, thereby decreasing Th2 and Th17 immune responses, and alleviating airway inflammation.
The beneficial effects of the three products generated by HMOX1 differ not only in their inherent molecular mechanisms, but also in their downstream cellular targets. To date, this is the only enzymatic system known to exhibit such characteristics. Iron is a vital component of many biological systems and is capable of producing hydroxyl radicals via fenton chemistry. For this reason, iron is sequestered by the storage multimer ferritin and to prevent oxidative damage while maintaining the iron pool. On the other hand, the protective effects of bilirubin and CO are broadly recognized, which has led to their consideration as therapeutics for a range of diseases. Bilirubin has been recognized as one of the most potent antioxidants in nature, and moderate increases of its serum level have been shown in numerous large-scale population and epidemiological studies to have a protective effect against cardiovascular and metabolic disease. These effects are mediated by bilirubin scavenging of superoxide anions and reactive nitrogen species (RNS), and by activating the transcription factor PPAR-alpha.
CO and biliverdin/bilirubin, have been shown to exert protective effects in the liver against a number of stimuli, as in chronic hepatitis C and in transplanted liver grafts. CO possesses intriguing signaling properties affecting numerous critical cellular functions including but not limited to inflammation, cellular proliferation, and apoptotic cell death. Binding of CO with key ferrous hemoproteins serves as a posttranslational modification that regulates important processes as diverse as aerobic metabolism, oxidative stress, and mitochondrial bioenergetics. The most important of these is the mitochondrial cytochrome c oxidase (Cco). By locally blocking mitochondrial respiration the main source of reactive oxygen species (ROS) in the cell is switched off. Additionally CO enables efficient reduction of methemoglobin (MetHb) by H2O2, thus preventing the generation of free heme in hemorrhagic diseases and malaria (Origassa and Câmara, 2013; Morse et al, 2009; Ryter et al, 2006; Cooper and Brown, 2008; Hinds and Stec, 2008).
PMID: 19362144, 18839291, 24179613, 30354722, 16601269